EC 3.6.1.2: trimetaphosphatase (BRENDA)
Reaction: Trimetaphosphate + H2O = Triphosphate
Class: Hydrolases > Acting on acid anhydrides > In phosphorus-containing anhydrides
Synonyms: acid inorganic trimetaphosphatase, inorganic trimetaphosphatase, TMPase, trimetaphosphatase

Jamur, M.C.; Vugman, I.; Hand, A.R. Ultrastructural and cytochemical studies of acid phosphatase and trimetaphosphatase in rat peritoneal mast cells developing in vivo (1986), Cell Tissue Res., 244, 557-563.
Organisms: Rattus norvegicus
Localisation: Golgi vesicle (in mast cells); mitochondrion
Source tissue: mast cell

Tiffon, Y.; Buat, M.L.; Landemore, G.; Izard, J. Cytochemical localization of acid phosphatase and trimetaphosphatase activities in Kurloff cells (1981), Biol. Cell., 56, 85-87.
Organisms: Cavia porcellus
Natural substrates and products: trimetaphosphate + H2O -> triphosphate
Substrates and products: beta-glycerophosphate + H2O -> ?; cytidine-5'-monophosphate + H2O -> ?
Localisation: specific granule
Source tissue: Kurloff cell

Pretty, H.R.; Hermann, W.; McConnell, H.M. Cytochemical study of macrophage lysosomal inorganic trimetaphosphatase and acid phosphatase (1985), J. Ultrastruct. Res., 90, 80-88.
Organisms: Cavia porcellus, Homo sapiens, Mus musculus
Natural substrates and products: trimetaphosphate + H2O -> triphosphate [Cavia porcellus, Mus musculus, Homo sapiens]
Localisation: Golgi vesicle (no activity) [Cavia porcellus]; Golgi vesicle (slight activity) [Mus musculus]; lysosome [Cavia porcellus, Mus musculus, Homo sapiens]
Source tissue: macrophage [Cavia porcellus, Mus musculus, Homo sapiens]; monocyte [Homo sapiens]
pH optimum: 4 [Cavia porcellus, Mus musculus, Homo sapiens]
pH range: 2-7 (no activity at pH 2.0, 20% of maximum activity at pH 6.0) [Cavia porcellus, Mus musculus, Homo sapiens]

Zhang, S.X.; Kobayashi, T.; Okada, T.; Garcia del Saz, E.; Seguchi, H. Ultracytochemical localization of acid phosphatase and trimetaphosphatase activities in the transitional epithelium of the rat urinary bladder (1991), J. Submicrosc. Cytol. Pathol., 23, 431-7.
Organisms: Rattus norvegicus
Natural substrates and products: trimetaphosphate + H2O -> triphosphate
Source tissue: epithelium

Maxwell, M.H. The distribution and localization of acid trimetaphosphatase in developing heterophils and eosinophils in the bone marrow of the fowl and the duck (1984), Cell Tissue Res., 235, 171-176.
Organisms: Anas platyrhynchos, Gallus gallus
Protein: Pekin duck [Anas platyrhynchos]; fowl [Gallus gallus]
Localisation: cytosol [Gallus gallus]; specific granule (weak reaction products in the peripheral regions of the primary granules) [Gallus gallus, Anas platyrhynchos]
Source tissue: bone marrow [Gallus gallus, Anas platyrhynchos]

Oliver, C. Cytochemical localization of acid phosphatase and trimetaphosphatase activities in exocrine acinar cells (1980), J. Histochem. Cytochem., 28, 78-81.
Organisms: Mus musculus, Rattus norvegicus
Natural substrates and products: trimetaphosphate + H2O -> triphosphate [Mus musculus, Rattus norvegicus]
Substrates and products: trimetaphosphate + H2O -> triphosphate + diphosphate + phosphate (in presence of a chelating ion) [Mus musculus, Rattus norvegicus]
Localisation: autophagic vacuole [Mus musculus, Rattus norvegicus]; Golgi vesicle (slight activity) [Mus musculus, Rattus norvegicus]; lysosome [Mus musculus, Rattus norvegicus]; lysosome (basal elongated lysosome) [Mus musculus, Rattus norvegicus]; multivesicular body [Mus musculus, Rattus norvegicus]
Source tissue: exocrine acinar cell [Mus musculus, Rattus norvegicus]

Doty, S.B; Smith, C.E.; Hand, A.R.; Oliver, C. Inorganic trimetaphosphatase as a histochemical marker for lysosomes in light and electron microscopy (1977), J. Histochem. Cytochem., 25, 1381-1384.
Organisms: Rattus norvegicus
Localisation: mitochondrion
Source tissue: bone; cartilage; ganglion; intestine; kidney; liver; marrow
Application: analysis (histochemical marker for lysosomes in light and electron microscopy)

Kornberg, S.R. Tripolyphosphate and trimetaphosphate in yeast extracts (1956), J. Biol. Chem., 218, 23-31.
Organisms: Saccharomyces cerevisiae
Natural substrates and products: trimetaphosphate -> tripolyphosphate
Purification: partial purification

Meyerhof, O.; Shatas, R.; Kaplan, A. Heat of hydrolysis of trimetaphosphate (1953), Biochim. Biophys. Acta, 12, 121-127.
Organisms: Saccharomyces cerevisiae
Substrates and products: trimetaphosphate + H2O -> triphosphate
Metals and ions: Co2+; Cu2+ (inhibitory); Fe2+ (inhibitory); Mg2+ (very strong activation of enzyme); Mn2+; Ni2+ (very weak activation); Zn2+
Inhibitors (-): arsenate (slight inhibition); azide (slight inhibition); Cu2+; Fe2+; glutathione (slight inhibition); KCN (strong inhibitor); NaF (strong inhibitor)
pH optimum: 7
Thermal stability: 33 °C (40% loss of activity within 3 h)
Purification: partial purification

Seguchi, H.; Kobayashi, T.; Okada, T.; Zhang, S.X.; Nishiyama, S.; Garcia del Saz, E. Biochemical and cytochemical study of trimetaphosphatase activity in mammalian tissues (1992), Acta Histochem. Cytochem., 25, 53-59.
Organisms: Cavia porcellus
Natural substrates and products: trimetaphosphate -> tripolyphosphate (product: further reduction to phosphate by tripolyphosphatase and pyrophosphatase)
Localisation: Golgi vesicle (no activity); lysosome (round and tubular structures)
Molecular weight: 130000 Da (gel filtration)
Purification: partial purification

Ortolani-Machado, C.F.; Oliver, C.; Jamur, M.C. Endocytosis of cationized ferritin in rat peritoneal mast cells and eosinophils: The role of trimetaphosphatase positive lysosomes (1997), Acta Histochem. Cytochem., 30, 331-340.
Organisms: Rattus norvegicus
Localisation: lysosome
Source tissue: eosinophil; mast cell (peritoneal granules not reactive for TMPase)

Higashi, N.; Wake, K.; Sato, M.; Kojima, N.; Imai, K.; Senoo, H. Degradation of extracellular matrix by extrahepatic stellate cells in the intestine of the lamprey, Lampetra japonica (2005), Anat. Rec. A Discov. Mol. Cell. Evol. Biol., 285A, 668-675.
Organisms: Lethenteron camtschaticum
Natural substrates and products: the enzyme is involved in degradation of collagen fibrils, special mechanism for selective digestion of extracellular matrix components, involved in atrophy of lamprey intestines, mechanism, overview
Localisation: lysosome; membrane; vesicle (in round or elongated vesicles in intestinal extrahepatic stellate cells)
Source tissue: intestine (basement membranes); stellate cell (intestinal extrahepatic)
pH optimum: 3.9 (assay at)
Application: diagnostics (the enzyme is a cytochemical marker for lysosomes)
Names used: TMPase

Pitol, D.L.; Issa, J.P.; Caetano, F.H.; Lunardi, L.O. Mononuclear phagocytes in the blood of turtles characterized by ultrastructural and cytochemical analyses and by phagocytic activity (2008), Micron, 39, 1288-1292.
Organisms: Phrynops hilarii
Natural substrates and products: the presence of lysosomal enzymes like trimetaphosphatase observed in mononuclear phagocytes in the circulating blood indicating that these cells are able to participate in the phagocytic process gathering many phagocytic cells and forming multinucleated giant cells, possibly having a role in the blood clearance process; trimetaphosphate + H2O -> triphosphate
Localisation: phagosome
Source tissue: blood; mononuclear phagocyte
Temperature optimum: 37 °C (assay at)
Names used: trimetaphosphatase